Estradiol (part 36 of 36)
Homo sapiens, Comparative Toxicogenomics Database, MeSH D004958

- [Triclosan results in increased positive regulation of estrogen biosynthetic process] which results in increased secretion of Estradiol, in Adrenal Cortex, Cell Line, Tumor (PMID 29501854)
- Estradiol results in increased positive regulation of gonadotropin secretion, in Trophoblasts, Cell Line (PMID 31278978)
- Estradiol results in increased positive regulation of histone acetylation, in MCF-7 Cells (PMID 27182052)
- afimoxifene inhibits the reaction [Estradiol results in increased positive regulation of intracellular estrogen receptor signaling pathway], in Ovary, Cell Line, Tumor (PMID 26139245)
- afimoxifene inhibits the reaction [Estradiol results in increased positive regulation of intracellular estrogen receptor signaling pathway] (PMID 19368227)
- Atrazine inhibits the reaction [Estradiol results in increased positive regulation of intracellular estrogen receptor signaling pathway] (PMID 19368227)
- bisphenol AF inhibits the reaction [Estradiol results in increased positive regulation of intracellular estrogen receptor signaling pathway], in MCF-7 Cells (PMID 29093337)
- butylparaben promotes the reaction [Estradiol results in increased positive regulation of intracellular estrogen receptor signaling pathway], in Mammary Glands, Human, Cell Line (PMID 25449125)
- Dibutyl Phthalate inhibits the reaction [Estradiol results in increased positive regulation of intracellular estrogen receptor signaling pathway], in Mammary Glands, Human, Cell Line (PMID 25449125)
- Diuron inhibits the reaction [Estradiol results in increased positive regulation of intracellular estrogen receptor signaling pathway] (PMID 19368227)
- Estradiol affects positive regulation of intracellular estrogen receptor signaling pathway, in CHO Cells (PMID 23567241)
- Estradiol affects positive regulation of intracellular estrogen receptor signaling pathway, in Urinary Bladder, Cell Line, Tumor (PMID 22982565)
- [Estradiol co-treated with ESR1 protein] results in increased positive regulation of intracellular estrogen receptor signaling pathway, in Bone and Bones, Cell Line, Tumor (PMID 25661160)
- [Estradiol co-treated with ESR2 protein] results in increased positive regulation of intracellular estrogen receptor signaling pathway, in Bone and Bones, Cell Line, Tumor (PMID 25661160)
- Estradiol metabolite results in increased positive regulation of intracellular estrogen receptor signaling pathway, in MCF-7 Cells (PMID 25371027)
- Estradiol results in increased positive regulation of intracellular estrogen receptor signaling pathway, in Hep G2 Cells (PMID 25686467, 31388671)
- Estradiol results in increased positive regulation of intracellular estrogen receptor signaling pathway, in Mammary Glands, Human, Cell Line (PMID 25449125, 25645597)
- Estradiol results in increased positive regulation of intracellular estrogen receptor signaling pathway, in COS Cells (PMID 26018136)
- Estradiol results in increased positive regulation of intracellular estrogen receptor signaling pathway, in MCF-7 Cells (PMID 25371027, 26979758, 27592001)
- Estradiol results in increased positive regulation of intracellular estrogen receptor signaling pathway, in Mammary Glands, Human, Cell Line, Tumor (PMID 25321415, 27473340, 28396216)
- Estradiol results in increased positive regulation of intracellular estrogen receptor signaling pathway, in Ovary, Cell Line, Tumor (PMID 26139245)
- Estradiol results in increased positive regulation of intracellular estrogen receptor signaling pathway (PMID 19368227, 27213244)
- Estradiol results in increased positive regulation of intracellular estrogen receptor signaling pathway, in Osteoblasts, Cell Line, Tumor (PMID 26022396)
- Estradiol results in increased positive regulation of intracellular estrogen receptor signaling pathway, in Mesenchymal Stem Cells, Cell Line, Tumor (PMID 26878642)
- Estradiol results in increased positive regulation of intracellular estrogen receptor signaling pathway, in Neural Stem Cells, Cell Line, Tumor (PMID 27366082)
- Estradiol results in increased positive regulation of intracellular estrogen receptor signaling pathway, in Cell Line, Tumor (PMID 30896932)
- Estradiol results in increased positive regulation of intracellular estrogen receptor signaling pathway, in Prostate, Cell Line (PMID 31238046)
- Fulvestrant inhibits the reaction [Estradiol results in increased positive regulation of intracellular estrogen receptor signaling pathway], in COS Cells (PMID 26018136)
- Fulvestrant inhibits the reaction [Estradiol results in increased positive regulation of intracellular estrogen receptor signaling pathway], in MCF-7 Cells (PMID 26979758)
- Fulvestrant inhibits the reaction [Estradiol results in increased positive regulation of intracellular estrogen receptor signaling pathway], in Ovary, Cell Line, Tumor (PMID 26139245)
- Fulvestrant inhibits the reaction [Estradiol results in increased positive regulation of intracellular estrogen receptor signaling pathway], in Mammary Glands, Human, Cell Line, Tumor (PMID 28711546)
- Fulvestrant inhibits the reaction [Estradiol results in increased positive regulation of intracellular estrogen receptor signaling pathway], in Neural Stem Cells, Cell Line, Tumor (PMID 27366082)
- hexabromocyclododecane inhibits the reaction [Estradiol results in increased positive regulation of intracellular estrogen receptor signaling pathway], in MCF-7 Cells (PMID 26979758)
- isoproturon inhibits the reaction [Estradiol results in increased positive regulation of intracellular estrogen receptor signaling pathway] (PMID 19368227)
- Linuron inhibits the reaction [Estradiol results in increased positive regulation of intracellular estrogen receptor signaling pathway] (PMID 19368227)
- mecoprop inhibits the reaction [Estradiol results in increased positive regulation of intracellular estrogen receptor signaling pathway] (PMID 19368227)
- oxybenzone promotes the reaction [Estradiol results in increased positive regulation of intracellular estrogen receptor signaling pathway], in Mammary Glands, Human, Cell Line (PMID 25449125)
- Pentachlorophenol inhibits the reaction [Estradiol results in increased positive regulation of intracellular estrogen receptor signaling pathway] (PMID 19368227)
- propylparaben promotes the reaction [Estradiol results in increased positive regulation of intracellular estrogen receptor signaling pathway], in Mammary Glands, Human, Cell Line (PMID 25449125)
- Sunscreening Agents promotes the reaction [Estradiol results in increased positive regulation of intracellular estrogen receptor signaling pathway], in Mammary Glands, Human, Cell Line (PMID 25449125)
- tetrabromobisphenol A inhibits the reaction [Estradiol results in increased positive regulation of intracellular estrogen receptor signaling pathway], in Mammary Glands, Human, Cell Line (PMID 25449125)
- tetrabromobisphenol A inhibits the reaction [Estradiol results in increased positive regulation of intracellular estrogen receptor signaling pathway], in MCF-7 Cells (PMID 26979758)
- tributyl phosphate inhibits the reaction [Estradiol results in increased positive regulation of intracellular estrogen receptor signaling pathway], in MCF-7 Cells (PMID 26979758)
- tris(1,3-dichloro-2-propyl)phosphate inhibits the reaction [Estradiol results in increased positive regulation of intracellular estrogen receptor signaling pathway], in MCF-7 Cells (PMID 26979758)
- tris(2,3-dibromopropyl)isocyanurate inhibits the reaction [Estradiol results in increased positive regulation of intracellular estrogen receptor signaling pathway], in MCF-7 Cells (PMID 26979758)
- tris(2-butoxyethyl) phosphate inhibits the reaction [Estradiol results in increased positive regulation of intracellular estrogen receptor signaling pathway], in MCF-7 Cells (PMID 26979758)
- tris(chloroethyl)phosphate inhibits the reaction [Estradiol results in increased positive regulation of intracellular estrogen receptor signaling pathway], in MCF-7 Cells (PMID 26979758)
- afimoxifene inhibits the reaction [Estradiol results in increased positive regulation of mitotic cell cycle], in Bile Ducts, Intrahepatic, Cell Line, Tumor (PMID 29890199)
- Estradiol results in increased positive regulation of mitotic cell cycle, in MCF-7 Cells (PMID 28965971, 32387340, 35307500)
- Estradiol results in increased positive regulation of mitotic cell cycle, in Bile Ducts, Intrahepatic, Cell Line, Tumor (PMID 29890199)
- Estradiol results in increased positive regulation of mitotic cell cycle, in HEK293 Cells (PMID 32387340)
- Estradiol results in increased positive regulation of neuron death, in Neural Stem Cells, Cell Line (PMID 27903287)
- Estradiol results in decreased positive regulation of neuron maturation, in Neural Stem Cells, Cell Line (PMID 27903287)
- Estradiol results in decreased positive regulation of neuron projection development, in Neural Stem Cells, Cell Line (PMID 27903287)
- [Estradiol results in increased activity of ESR1 protein] promotes the reaction [NGF protein results in increased positive regulation of neuron projection development], in PC12 Cells (PMID 28396216)
- Estradiol results in increased positive regulation of proteolysis, in MCF-7 Cells (PMID 24440569)
- Estradiol results in decreased positive regulation of smoothened signaling pathway, in Fibroblasts, Cells, Cultured (PMID 20434536)
- afimoxifene inhibits the reaction [Estradiol results in increased proline biosynthetic process], in MCF-7 Cells (PMID 27514991)
- ESR1 protein promotes the reaction [Estradiol results in increased proline biosynthetic process], in MCF-7 Cells (PMID 27514991)
- Estradiol results in increased proline biosynthetic process, in MCF-7 Cells (PMID 27514991)
- Fulvestrant inhibits the reaction [Estradiol results in increased proline biosynthetic process], in MCF-7 Cells (PMID 27514991)
- MYC protein promotes the reaction [Estradiol results in increased proline biosynthetic process], in MCF-7 Cells (PMID 27514991)
- AM 251 inhibits the reaction [anandamide inhibits the reaction [[[Medroxyprogesterone Acetate co-treated with Estradiol co-treated with 8-Bromo Cyclic Adenosine Monophosphate] results in increased prostaglandin secretion] which results in increased secretion of Dinoprostone]], in Endometrium, Stromal Cells, Cell Line, Transformed (PMID 26945481)
- AM 251 inhibits the reaction [anandamide inhibits the reaction [[[Medroxyprogesterone Acetate co-treated with Estradiol co-treated with Cyclic AMP] results in increased prostaglandin secretion] which results in increased secretion of Dinoprostone]], in Decidua, Fibroblasts, Cells, Cultured (PMID 26945481)
- AM 281 inhibits the reaction [anandamide inhibits the reaction [[[Medroxyprogesterone Acetate co-treated with Estradiol co-treated with 8-Bromo Cyclic Adenosine Monophosphate] results in increased prostaglandin secretion] which results in increased secretion of Dinoprostone]], in Endometrium, Stromal Cells, Cell Line, Transformed (PMID 26945481)
- AM 281 inhibits the reaction [anandamide inhibits the reaction [[[Medroxyprogesterone Acetate co-treated with Estradiol co-treated with Cyclic AMP] results in increased prostaglandin secretion] which results in increased secretion of Dinoprostone]], in Decidua, Fibroblasts, Cells, Cultured (PMID 26945481)
- anandamide inhibits the reaction [[[Medroxyprogesterone Acetate co-treated with Estradiol co-treated with 8-Bromo Cyclic Adenosine Monophosphate] results in increased prostaglandin secretion] which results in increased secretion of Dinoprostone], in Endometrium, Stromal Cells, Cell Line, Transformed (PMID 26945481)
- anandamide inhibits the reaction [[[Medroxyprogesterone Acetate co-treated with Estradiol co-treated with Cyclic AMP] results in increased prostaglandin secretion] which results in increased secretion of Dinoprostone], in Decidua, Fibroblasts, Cells, Cultured (PMID 26945481)
- [Medroxyprogesterone Acetate co-treated with Estradiol co-treated with 8-Bromo Cyclic Adenosine Monophosphate] results in increased prostaglandin secretion, in Endometrium, Stromal Cells, Cell Line, Transformed (PMID 26945481)
- [[Medroxyprogesterone Acetate co-treated with Estradiol co-treated with 8-Bromo Cyclic Adenosine Monophosphate] results in increased prostaglandin secretion] which results in increased secretion of Dinoprostone, in Endometrium, Stromal Cells, Cell Line, Transformed (PMID 26945481)
- [Medroxyprogesterone Acetate co-treated with Estradiol co-treated with Cyclic AMP] results in increased prostaglandin secretion, in Decidua, Fibroblasts, Cells, Cultured (PMID 26945481)
- [[Medroxyprogesterone Acetate co-treated with Estradiol co-treated with Cyclic AMP] results in increased prostaglandin secretion] which results in increased secretion of Dinoprostone, in Decidua, Fibroblasts, Cells, Cultured (PMID 26945481)
- 2-(4-morpholinyl)-8-phenyl-4H-1-benzopyran-4-one inhibits the reaction [[Estradiol affects protein import into nucleus] which results in increased export of FOXO3 protein], in MCF-7 Cells (PMID 26470790)
- Estradiol affects protein import into nucleus, in MCF-7 Cells (PMID 26470790, 36534342)
- [Estradiol affects protein import into nucleus] which results in increased export of FOXO3 protein, in MCF-7 Cells (PMID 26470790)
- [Estradiol affects protein import into nucleus] which results in increased import of ANP32A protein, in MCF-7 Cells (PMID 36534342)
- [Estradiol affects protein import into nucleus] which results in increased import of APEX1 protein, in MCF-7 Cells (PMID 36534342)
- [Estradiol affects protein import into nucleus] which results in increased import of ESR1 protein, in MCF-7 Cells (PMID 36534342)
- [Estradiol affects protein import into nucleus] which results in increased import of SET protein alternative form, in MCF-7 Cells (PMID 36534342)
- GPER1 protein affects the reaction [[Estradiol affects protein import into nucleus] which results in increased export of FOXO3 protein], in MCF-7 Cells (PMID 26470790)
- PIK 75 inhibits the reaction [[Estradiol affects protein import into nucleus] which results in increased export of FOXO3 protein], in MCF-7 Cells (PMID 26470790)
- RTKI cpd inhibits the reaction [[Estradiol affects protein import into nucleus] which results in increased export of FOXO3 protein], in MCF-7 Cells (PMID 26470790)
- ESR1 protein affects the reaction [Estradiol inhibits the reaction [Hydrogen Peroxide results in increased protein modification process]], in MCF-7 Cells (PMID 25280774)
- Estradiol inhibits the reaction [Hydrogen Peroxide results in increased protein modification process], in MCF-7 Cells (PMID 25280774)
- [Cyclosporine co-treated with Estradiol] results in decreased protein serine/threonine phosphatase activity, in Embryonic Stem Cells, Myocytes, Cardiac (PMID 34023961)
- Cyclosporine promotes the reaction [[Estradiol affects protein targeting to mitochondrion] which results in decreased import of DNM1L protein], in Embryonic Stem Cells, Myocytes, Cardiac, Mitochondria (PMID 34023961)
- [Estradiol affects protein targeting to mitochondrion] which results in decreased import of DNM1L protein, in Embryonic Stem Cells, Myocytes, Cardiac, Mitochondria (PMID 34023961)
- Estradiol inhibits the reaction [[4-(2-phenyl-5,7-bis(trifluoromethyl)pyrazolo(1,5-a)pyrimidin-3-yl)phenol affects protein targeting to mitochondrion] which results in increased import of DNM1L protein], in Embryonic Stem Cells, Myocytes, Cardiac, Mitochondria (PMID 34023961)
- 1,2-Dihydroxybenzene-3,5-Disulfonic Acid Disodium Salt inhibits the reaction [[IGF1 protein co-treated with Estradiol] results in increased reactive oxygen species biosynthetic process], in MCF-7 Cells (PMID 17458902)
- 3-hydroxyflavone inhibits the reaction [[IGF1 protein co-treated with Estradiol] results in increased reactive oxygen species biosynthetic process], in MCF-7 Cells (PMID 17458902)
- Acetylcysteine inhibits the reaction [[IGF1 protein co-treated with Estradiol] results in increased reactive oxygen species biosynthetic process], in MCF-7 Cells (PMID 17458902)
- baicalein inhibits the reaction [[IGF1 protein co-treated with Estradiol] results in increased reactive oxygen species biosynthetic process], in MCF-7 Cells (PMID 17458902)
- [IGF1 protein co-treated with Estradiol] results in increased reactive oxygen species biosynthetic process, in MCF-7 Cells (PMID 17458902)
- Quercetin inhibits the reaction [[IGF1 protein co-treated with Estradiol] results in increased reactive oxygen species biosynthetic process], in MCF-7 Cells (PMID 17458902)
- [[aluminum chlorhydrate results in increased abundance of Aluminum] co-treated with [Estradiol co-treated with Tretinoin]] affects reactive oxygen species metabolic process, in Neurons, Cell Line, Tumor (PMID 31945389)
- [[[aluminum chlorhydrate results in increased abundance of Aluminum] co-treated with [Estradiol co-treated with Tretinoin]] affects reactive oxygen species metabolic process] which results in increased abundance of Reactive Oxygen Species, in Neurons, Cell Line, Tumor (PMID 31945389)
- Estradiol affects reactive oxygen species metabolic process, in Neurons, Cell Line, Tumor (PMID 34748853)
- [Estradiol affects reactive oxygen species metabolic process] which results in increased abundance of Reactive Oxygen Species, in Neurons, Cell Line, Tumor (PMID 34748853)
- Estradiol affects regulation of cellular amino acid metabolic process, in MCF-7 Cells (PMID 27514991)
- [Estradiol affects regulation of cellular amino acid metabolic process] which results in increased abundance of Amino Acids, in MCF-7 Cells (PMID 27514991)
- [Estradiol co-treated with Cadmium Chloride] affects regulation of cellular amino acid metabolic process, in MCF-7 Cells (PMID 27514991)
- [[Estradiol co-treated with Cadmium Chloride] affects regulation of cellular amino acid metabolic process] which results in increased abundance of Amino Acids, in MCF-7 Cells (PMID 27514991)
- Estradiol affects regulation of G protein-coupled receptor signaling pathway, in MCF-7 Cells (PMID 24440569)
- Estradiol affects regulation of intracellular estrogen receptor signaling pathway, in MCF-7 Cells (PMID 26865669)
- Estradiol results in increased regulation of intracellular estrogen receptor signaling pathway, in Prostate, Epithelial Cells (PMID 24424067)
- Estradiol affects regulation of lipid metabolic process, in MCF-7 Cells (PMID 27514991)
- [Estradiol affects regulation of lipid metabolic process] which affects the abundance of Phosphatidylcholines, in MCF-7 Cells (PMID 27514991)
- [Estradiol affects regulation of lipid metabolic process] which results in decreased abundance of Sphingomyelins, in MCF-7 Cells (PMID 27514991)
- [Estradiol affects regulation of lipid metabolic process] which results in increased abundance of Lysophosphatidylcholines, in MCF-7 Cells (PMID 27514991)
- [Estradiol co-treated with Cadmium Chloride] affects regulation of lipid metabolic process, in MCF-7 Cells (PMID 27514991)
- [[Estradiol co-treated with Cadmium Chloride] affects regulation of lipid metabolic process] which results in increased abundance of Lysophosphatidylcholines, in MCF-7 Cells (PMID 27514991)
- [[Estradiol co-treated with Cadmium Chloride] affects regulation of lipid metabolic process] which results in increased abundance of Phosphatidylcholines, in MCF-7 Cells (PMID 27514991)
- Estradiol results in increased regulation of MAPK cascade, in MCF-7 Cells (PMID 24586459)
- Estradiol affects regulation of membrane depolarization during cardiac muscle cell action potential, in Induced Pluripotent Stem Cells, Myocytes, Cardiac (PMID 38310357)
- 2-(1H-indazol-4-yl)-6-(4-methanesulfonylpiperazin-1-ylmethyl)-4-morpholin-4-ylthieno(3,2-d)pyrimidine promotes the reaction [Estradiol affects regulation of mitochondrial membrane potential], in MCF-7 Cells, Mitochondria (PMID 33484789)
- [[aluminum chlorhydrate results in increased abundance of Aluminum] co-treated with [Estradiol co-treated with Tretinoin]] affects regulation of mitochondrial membrane potential, in Neurons, Cell Line, Tumor (PMID 31945389)
- Estradiol affects regulation of mitochondrial membrane potential, in MCF-7 Cells, Mitochondria (PMID 33484789)
- Estradiol analog affects regulation of mitochondrial membrane potential, in MCF-7 Cells (PMID 36460128)
- Fulvestrant promotes the reaction [2-(1H-indazol-4-yl)-6-(4-methanesulfonylpiperazin-1-ylmethyl)-4-morpholin-4-ylthieno(3,2-d)pyrimidine promotes the reaction [Estradiol affects regulation of mitochondrial membrane potential]], in MCF-7 Cells, Mitochondria (PMID 33484789)
- [Miconazole affects regulation of steroid hormone biosynthetic process] which results in decreased abundance of Estradiol, in Adrenal Cortex, Cell Line, Tumor (PMID 31330226)
- Estradiol results in decreased RNA polymerase binding, in MCF-7 Cells (PMID 30684530)
- [Estradiol results in decreased RNA polymerase binding] which binds to COMT promoter, in MCF-7 Cells (PMID 30684530)
- sulforaphane inhibits the reaction [[Estradiol results in decreased RNA polymerase binding] which binds to COMT promoter], in MCF-7 Cells (PMID 30684530)
- Estradiol results in increased self proteolysis, in MCF-7 Cells (PMID 24440569)
- Estradiol results in increased stem cell proliferation, in Prostate, Epithelial Cells (PMID 24424067)
- [Promethazine affects steroid biosynthetic process] which results in decreased chemical synthesis of Estradiol, in Adrenal Cortex, Cell Line, Tumor (PMID 29409762)
- Estradiol results in increased stress fiber assembly, in Breast, Cell Line, Tumor (PMID 25096985)
- SHC1 protein affects the reaction [Estradiol results in increased stress fiber assembly], in Breast, Cell Line, Tumor (PMID 25096985)
- [8-Bromo Cyclic Adenosine Monophosphate results in increased syncytium formation] which results in increased secretion of Estradiol, in Trophoblasts, Cell Line, Tumor (PMID 32028606)
- Estradiol results in increased telomerase activity, in Hep G2 Cells (PMID 26397976)
- [Fulvestrant co-treated with Estradiol] results in increased telomerase activity, in Hep G2 Cells (PMID 26397976)
- Estradiol results in increased transcription elongation by RNA polymerase II, in MCF-7 Cells (PMID 25721606)
- [Estradiol results in increased transcription elongation by RNA polymerase II] which results in increased expression of GREB1 mRNA, in MCF-7 Cells (PMID 25721606)
- [Estradiol results in increased transcription elongation by RNA polymerase II] which results in increased expression of TFF1 mRNA, in MCF-7 Cells (PMID 25721606)
- [Estradiol results in increased transcription elongation by RNA polymerase II] which results in increased expression of XBP1 mRNA, in MCF-7 Cells (PMID 25721606)
- (+)-JQ1 compound affects the reaction [[Estradiol results in increased transcription elongation by RNA polymerase II] which results in increased expression of XBP1 mRNA], in MCF-7 Cells (PMID 25721606)
- (+)-JQ1 compound inhibits the reaction [[Estradiol results in increased transcription elongation by RNA polymerase II] which results in increased expression of GREB1 mRNA], in MCF-7 Cells (PMID 25721606)
- (+)-JQ1 compound inhibits the reaction [[Estradiol results in increased transcription elongation by RNA polymerase II] which results in increased expression of TFF1 mRNA], in MCF-7 Cells (PMID 25721606)
- Estradiol results in increased transcription initiation at RNA polymerase II promoter, in MCF-7 Cells (PMID 25721606)
- [Estradiol results in increased transcription initiation at RNA polymerase II promoter] which results in increased expression of GREB1 mRNA, in MCF-7 Cells (PMID 25721606)
- [Estradiol results in increased transcription initiation at RNA polymerase II promoter] which results in increased expression of TFF1 mRNA, in MCF-7 Cells (PMID 25721606)
- [Estradiol results in increased transcription initiation at RNA polymerase II promoter] which results in increased expression of XBP1 mRNA, in MCF-7 Cells (PMID 25721606)
- (+)-JQ1 compound affects the reaction [[Estradiol results in increased transcription initiation at RNA polymerase II promoter] which results in increased expression of GREB1 mRNA], in MCF-7 Cells (PMID 25721606)
- (+)-JQ1 compound affects the reaction [[Estradiol results in increased transcription initiation at RNA polymerase II promoter] which results in increased expression of TFF1 mRNA], in MCF-7 Cells (PMID 25721606)
- (+)-JQ1 compound affects the reaction [[Estradiol results in increased transcription initiation at RNA polymerase II promoter] which results in increased expression of XBP1 mRNA], in MCF-7 Cells (PMID 25721606)
- Benzo(a)pyrene inhibits the reaction [Estradiol inhibits the reaction [[Oleic Acid affects triglyceride metabolic process] which results in increased abundance of Triglycerides]], in Hep G2 Cells (PMID 31730885)
- Estradiol inhibits the reaction [[Oleic Acid affects triglyceride metabolic process] which results in increased abundance of Triglycerides], in Hep G2 Cells (PMID 31730885, 38191086)
- Estradiol inhibits the reaction [[T0901317 affects triglyceride metabolic process] which results in increased abundance of Triglycerides], in Hep G2 Cells (PMID 38191086)
- Estradiol results in decreased viral life cycle, in Nose, Epithelial Cells, Cells, Cultured (PMID 26684252)
- Fulvestrant inhibits the reaction [Estradiol results in decreased viral life cycle], in Nose, Epithelial Cells, Cells, Cultured (PMID 26684252)
- 4-(6-bromo-1,3-benzodioxol-5-yl)-3a,4,5,9b-3H-cyclopenta(c)quinoline inhibits the reaction [Estradiol results in increased wound healing, spreading of cells], in Breast, Cell Line, Tumor (PMID 28858478, 29790728)
- [Estradiol co-treated with ESR1 protein] inhibits the reaction [CTNNB1 protein results in increased wound healing, spreading of cells], in Liver, Cell Line, Tumor (PMID 26990689)
- [Estradiol co-treated with ESR1 protein] results in decreased wound healing, spreading of cells, in Liver, Cell Line, Tumor (PMID 26990689)
- Estradiol results in increased wound healing, spreading of cells, in Breast, Cell Line, Tumor (PMID 28858478, 29790728)
- Estradiol results in increased wound healing, spreading of cells, in Ovary, Epithelial Cells, Cell Line, Tumor (PMID 33419253)
- Estradiol results in increased wound healing, spreading of cells, in Ovary, Cell Line, Tumor (PMID 37080528)
- Melatonin inhibits the reaction [[Estradiol co-treated with ESR1 protein] results in decreased wound healing, spreading of cells], in Liver, Cell Line, Tumor (PMID 26990689)
- Estradiol results in decreased xenobiotic export from cell, in Madin Darby Canine Kidney Cells (PMID 25844889)
- [[Aroclors co-treated with Glutathione co-treated with Uridine Diphosphate Glucuronic Acid co-treated with Phosphoadenosine Phosphosulfate] results in increased xenobiotic metabolic process] inhibits the reaction [Estradiol binds to and results in increased activity of ESR1 protein], in Bone and Bones, Cell Line, Tumor (PMID 29162470)
- [Aroclors results in increased xenobiotic metabolic process] inhibits the reaction [Estradiol inhibits the reaction [Stanozolol binds to and results in increased activity of AR protein]], in Bone and Bones, Cell Line, Tumor (PMID 29162470)
- [Aroclors results in increased xenobiotic metabolic process] promotes the reaction [Tamoxifen inhibits the reaction [Estradiol binds to and results in decreased activity of ESR1 protein]], in Bone and Bones, Cell Line, Tumor (PMID 29162470)
